Reactions and enzymes of one metabolic pathway
1. S-adenosyl-L-methionine + DIBOA-beta-D-glucoside = H+ + 4-O-methyl-DIBOA-glucoside + S-adenosyl-L-homocysteine
   enzyme:  (EC 2.1.1)
   note: natural substrates
   ids: MetaCyc RXN-12795
2. S-adenosyl-L-methionine + DIMBOA-beta-D-glucoside = H+ + HMDBOA-glucoside + S-adenosyl-L-homocysteine
   enzyme:  (EC 2.1.1.M65)
   note: natural substrates
   ids: MetaCyc RXN-7061
Gene names in square brackets are Swiss-Prot proteins with that EC number.

Pathway: superpathway of benzoxazinoid glucosides biosynthesis (MetaCyc pathway; reactions matched in BKMS-react)